Text mining of the figure suggests these Homo sapiens genes: PINK1, BAX, TBK1, CGAS, MCU, OPTN, MTOR, IRF3, MLKL
Text mining of the figure suggests these Mus musculus genes: Pink1, Bax, Tbk1, Cgas, Vdac1, Mcu, Optn, Mtor, Irf3, Ie, Mlkl

Caption: Regulatory role of cGAS–STING pathway in physiological processes. cGAS/STING participates in regulating mitophagy (a), apoptosis (b), necroptosis (c), autophagy (d), cytoplasmic Ca2+ homeostasis (e), production of SASP and cellular senescence (f)
Paper: cGAS/STING: novel perspectives of the classic pathway. Menghui Gao, et al. Mol Biomed. 2020 Dec;1:7. PMC8603984, F6
Pathway figure: cGAS/STING: novel perspectives of the classic pathway
